# SAR296968
Type: synthetic organic

Targets:
- Sodium/calcium exchanger 1 [SLC8A1] (inhibitor, inhibition; pIC50 7.1; human; PMID 33602875)
- Sodium/calcium exchanger 2 [SLC8A2] (inhibitor, inhibition; pIC50 7.6; human; PMID 33602875)
- Sodium/calcium exchanger 3 [SLC8A3] (inhibitor, inhibition; pIC50 6.9; human; PMID 33602875)